Pathway figure: Therapeutic strategies and future directions
Paper: Oligodendrocytes and myelination: pioneering new frontiers in cognitive neuroscience. Ning Zhang, et al. Front Neurosci. 2025;19(NA). PMC12319009, F2

Caption: Therapeutic strategies and future directions. (1) Physical therapy aimed at enhancing myelin remodeling involves various neuronal activities, such as motor learning and exercise, which can facilitate the proliferation and differentiation of oligodendrocyte precursor cells (OPCs) and modulate the distribution of newly formed myelin. Additionally, electrical stimulation of neuronal activity has been shown to promote OPC proliferation and myelin formation in vitro. Furthermore, targeted manipulation of specific signaling pathways, including the inhibition of NFκB, p38 MAPK, Notch, and BCR pathways, as well as mitochondrial respiration or ATP receptors, and the activation of ErbB and PI3K-AKT-mTOR pathways, alongside targeting the FIT2 protein and autophagy signaling pathways, can enhance cognitive function. Gene and cell therapy approaches, such as the modification of MED23 or Sp1 genes, RNF220 gene editing, and the transplantation of OPCs or NSCs, also hold promise for improving cognitive function
